MNXR202282: reaction in the MetaNetX namespace

Reaction: AH2 + (9Z,12Z)-octadecadienoate + O2 = (9S)-hydroxy-(10E,12Z)-octadecadienoate + A + H2O
Not balanced or not checked.

The same reaction in each source database:
- Rhea 75459: (9Z,12Z)-octadecadienoate + AH2 + O2 = (9S)-hydroxy-(10E,12Z)-octadecadienoate + A + H2O
